WIN 62577
Rattus norvegicus, Comparative Toxicogenomics Database, MeSH C086110

WIN 62577 analog binds to protein:
- Chrm3 (PMID 12435818)

Interactions in context:
- WIN 62577 analog inhibits the reaction [Acetylcholine binds to CHRM3 protein] (PMID 12435818)
- WIN 62577 promotes the reaction [Acetylcholine binds to CHRM3 protein] (PMID 12435818)
- WIN 62577 binds to and results in decreased activity of TACR1 protein (PMID 12435818)
